(2E,6E)-farnesyl-diphosphate:isopentenyl-diphosphate cistransferase (adding 10-55 isopentenyl units)
KEGG reaction R05556

[Equation]
trans,trans-Farnesyl diphosphate + n Isopentenyl diphosphate <=> ditrans,polycis-Polyprenyl diphosphate + n Diphosphate

[Compounds]
* Diphosphate (C00013, H4P2O7)
* Isopentenyl diphosphate (C00129, C5H12O7P2)
* trans,trans-Farnesyl diphosphate (C00448, C15H28O7P2)
* ditrans,polycis-Polyprenyl diphosphate (C05859, C20H36O7P2(C5H8)n)

[Substrate-product pairs]
* Isopentenyl diphosphate / ditrans,polycis-Polyprenyl diphosphate (RC00279)
* trans,trans-Farnesyl diphosphate / ditrans,polycis-Polyprenyl diphosphate (RC02839)

[Pathways]
* Terpenoid backbone biosynthesis (map00900)
* Biosynthesis of secondary metabolites (map01110)

[Enzymes]
* ditrans,polycis-polyprenyl diphosphate synthase [(2E,6E)-farnesyl diphosphate specific] (EC 2.5.1.87)

[Orthologs]
* ditrans,polycis-polyprenyl diphosphate synthase (DHDDS, RER2, K11778): human DHDDS; budding yeast RER2, SRT1; Arabidopsis LEW1, cPT1, AT2G23400, CPT, cPT4, cPT5, cPT6, AT5G58784, cPT8, cPT9
* dehydrodolichyl diphosphate syntase complex subunit NUS1 (NUS1, K19177): human NUS1; budding yeast NUS1

[Comment]
* multistep-reaction (n = 10-55)

[Cross-references]
* RHEA: 53011
